EC 1.1.1.B38: hydroxymethylglutaryl-CoA reductase [NAD(P)H] (BRENDA)
Synonyms: 3-hydroxy-3-methylglutaryl coenzyme A reductase, AF1736, class II HMG-CoA reductase, HGMR, HMG-CoA reductase
BRENDA pathways: mevalonate metabolism
KEGG pathways: Biosynthesis of secondary metabolites; Terpenoid backbone biosynthesis
MetaCyc pathways: isoprene biosynthesis II (engineered); mevalonate degradation; mevalonate pathway I (eukaryotes and bacteria); mevalonate pathway II (haloarchaea); mevalonate pathway III (Thermoplasma); mevalonate pathway IV (archaea)

Kim, D.Y.; Stauffacher, C.V.; Rodwell, V.W. Dual coenzyme specificity of Archaeoglobus fulgidus HMG-CoA reductase (2000), Protein Sci., 9, 1226-1234.
Organisms: Archaeoglobus fulgidus
Protein: hmgA (O28538)
Substrates and products: mevalonate + CoA + 2 NAD+ <=> 3-hydroxy-3-methylglutaryl-CoA + 2 NADH + 2 H+ (optimal activity using NADP(H) occurs at pH from 1 to 3 units more acidic than that observed using NAD(H)); mevalonate + CoA + 2 NADP+ <=> 3-hydroxy-3-methylglutaryl-CoA + 2 NADPH + 2 H+ (slight preference for NAD(H) versus NADP(H). Optimal activity using NADP(H) occurs at a pH from 1 to 3 units more acidic than that observed using NAD(H))
Cofactors: NAD+ (slight preference for NAD(H) versus NADP(H). Optimal activity using NADP(H) occurrs at a pH from 1 to 3 units more acidic than that observed using NAD(H). Each coenzyme acts as a competitive inhibitor of the other); NADH (slight preference for NAD(H) versus NADP(H). Optimal activity using NADP(H) occurrs at a pH from 1 to 3 units more acidic than that observed using NAD(H). Each coenzyme acts as a competitive inhibitor of the other); NADP+ (slight preference for NAD(H) versus NADP(H). Optimal activity using NADP(H) occurrs at a pH from 1 to 3 units more acidic than that observed using NAD(H). Each coenzyme acts as a competitive inhibitor of the other); NADPH (slight preference for NAD(H) versus NADP(H). Optimal activity using NADP(H) occurrs at a pH from 1 to 3 units more acidic than that observed using NAD(H). Each coenzyme acts as a competitive inhibitor of the other)
Inhibitors (-): Mevinolin (competitive)
IC50: 0.18 mM for Mevinolin (50°C, pH not specified in the publication)
KM: 0.16 mM for NADH (pH 9.0, 50°C); 0.5 mM for NADPH (pH 6.0, 50°C); 0.5 mM for NAD+ (pH 10.0, 50°C); 0.62 mM for mevalonate (50°C, pH not specified in the publication); 1.7 mM for NADP+ (pH 7.0, 50°C)
kcat: 0.08 s-1 for NADH (pH 9.0, 50°C); 0.1 s-1 for NAD+ (pH 10.0, 50°C); 2 s-1 for NADPH (pH 6.0, 50°C); 6.8 s-1 for NADP+ (pH 7.0, 50°C)
kcat/KM: 0.25 mM-1 s-1 for NADP+ (pH 7.0, 50°C); 1 mM-1 s-1 for NADPH (pH 6.0, 50°C); 2 mM-1 s-1 for NADH (pH 9.0, 50°C); 5 mM-1 s-1 for NAD+ (pH 10.0, 50°C)
pH optimum: 6 (reductive deacylation of 3-hydroxy-3-methylglutaryl-CoA to mevalonate with NADPH); 6.8 (oxidative acylation of mevalonate to 3-hydroxy-3-methylglutaryl-CoA with NADP+); 9 (reductive deacylation of 3-hydroxy-3-methylglutaryl-CoA to mevalonate with NADH); 9.5-10 (oxidative acylation of mevalonate to 3-hydroxy-3-methylglutaryl-CoA with NAD+)
Temperature optimum: 85 °C
Temperature range: 65-95 °C (65°C: about 45% of maximal activity, 95°C: about 65% of maximal activity)
Cloning: expression in Escherichia coli
Names used: AF1736; HMG-CoA reductase

Miller, B.R.; Kung, Y. Structural features and domain movements controlling substrate binding and cofactor specificity in class II HMG-CoA reductase (2018), Biochemistry, 57, 654-662 .
Organisms: Streptococcus pneumoniae
Natural substrates and products: 3-hydroxy-3-methylglutaryl-CoA + 2 NADH + 2 H+ -> mevalonate + CoA + 2 NAD+; 3-hydroxy-3-methylglutaryl-CoA + 2 NADPH + 2 H+ -> mevalonate + CoA + 2 NADP+
Cofactors: NADH; NADPH (kinetically preferred cofactor)
KM: 0.0289 mM for NADPH (at pH 7.4 and 37°C); 0.153 mM for NADH (at pH 7.4 and 37°C)
kcat: 0.131 s-1 for NADH (at pH 7.4 and 37°C); 6.85 s-1 for NADPH (at pH 7.4 and 37°C)
kcat/KM: 0.86 mM-1 s-1 for NADH (at pH 7.4 and 37°C); 240 mM-1 s-1 for NADPH (at pH 7.4 and 37°C)
Function: metabolism (key enzyme in the mevalonate pathway)
Subunits: homodimer (x-ray crystallography)
Crystal structure: enzyme bound to 3-hydroxy-3-methylglutaryl-CoA, hanging drop vapor diffusion method, using 100 mM Tris pH 8.5, 100-250 mM lithium sulfate, and 15-25% (w/v) PEG 4000. Enzyme bound to NADPH, hanging drop vapor diffusion method, using 100 mM Tris pH 8.5, 100-250 mM lithium sulfate, and 30-40% (w/v) PEG 4000
Cloning: expressed in Escherichia coli BL21(DE3) cells
Purification: Ni-NTA column chromatography and Superdex 200 gel filtration
Names used: 3-hydroxy-3-methylglutaryl coenzyme A reductase; class II HMG-CoA reductase; HGMR